Caption: Transcriptional regulation of the β-ketoadipate pathway in ADP1. Endogenously generated CCM interacts with the regulatory proteins CatM and BenM to regulate gene expression as shown. BenM additionally responds to benzoate to activate benABCDE and catA expression (not depicted). BenM- or CatM-mediated repression of pcaU expression should prevent or lower PcaU-activated gene expression (shown at the bottom). A thick (+) or thin (−) open arrow indicates that the adjacent regulator, together with its cognate effector, increases or decreases gene expression, respectively. The question mark indicates the untested possibility that PcaU regulates additional genes that affect pobA expression.
Paper: Transcriptional Cross-Regulation of the Catechol and Protocatechuate Branches of the β-Ketoadipate Pathway Contributes to Carbon Source-Dependent Expression of the Acinetobacter sp. Strain ADP1 pobA Gene. Patricia C. Brzostowicz, et al. Appl Environ Microbiol. 2003 Mar;69(3):1598-1606. PMC150108, F2
Pathway figure: Transcriptional regulation of the Beta-ketoadipate pathway in ADP1
